Reaction: Myristoyl-CoA + Ferricenium hexafluorophosphate <-> trans-Tetradec-2-enoyl-CoA + Ferrocene + Hexafluorophosphate (SABIO-RK)

Homo sapiens: long-chain-acyl-CoA dehydrogenase (EC 1.3.8.8), ACADM (P11310). Source: Medium-Long-Chain Chimeric Human Acyl-Coa Dehydrogenase: Medium-Chain Enzyme with the Active Center Base Arrangement of Long-Chain Acyl-CoA Dehydrogenase (PMID 8823175).
  - Myristoyl-CoA + Ferricenium hexafluorophosphate => Ferrocene + Hexafluorophosphate + trans-Tetradec-2-enoyl-CoA; recombinant; pH 7.6, 25 °C; Km(Myristoyl-CoA) 2.3e-06 M, Vmax 4.667 s^-1, Vmax/Km(Myristoyl-CoA) 2.033e+06 M^-1 s^-1, concentration(Ferricenium hexafluorophosphate) 0.0002 M
  - Ferricenium hexafluorophosphate + Myristoyl-CoA => trans-Tetradec-2-enoyl-CoA + Hexafluorophosphate + Ferrocene
Homo sapiens: long-chain-acyl-CoA dehydrogenase (EC 1.3.8.8), ACADL (P28330). Source: Medium-Long-Chain Chimeric Human Acyl-Coa Dehydrogenase: Medium-Chain Enzyme with the Active Center Base Arrangement of Long-Chain Acyl-CoA Dehydrogenase (PMID 8823175).
  - Ferricenium hexafluorophosphate + Myristoyl-CoA => trans-Tetradec-2-enoyl-CoA + Hexafluorophosphate + Ferrocene; recombinant; pH 7.6, 25 °C; Vmax 6.667 s^-1, Km(Myristoyl-CoA) 1e-05 M, concentration(Ferricenium hexafluorophosphate) 0.0002 M, Vmax/Km(Myristoyl-CoA) 6.667e+05 M^-1 s^-1